Organism: Homo sapiens
Source: miRTarBase
Content: experimentally tested microRNA to target interactions; genes are those of the organism named

Repressed targets with strong evidence (1):
- VEGFA (vascular endothelial growth factor A): PAR-CLIP, HITS-CLIP, luciferasereporterassay, westernblotting, qrt-pcr (site UCGCCAUUUUAUUUUUCUUGCUG); PMID 31922013

Weak evidence from HITS-CLIP, PMID 19536157 (10):
- CKMT1A (creatine kinase, mitochondrial 1A)
- ZNF484 (zinc finger protein 484)
- PSMF1 (proteasome inhibitor subunit 1)
- COA4 (cytochrome c oxidase assembly factor 4 homolog)
- CUL4A (cullin 4A)
- SH3D19 (SH3 domain containing 19)
- FBXO31 (F-box protein 31)
- FNDC3B (fibronectin type III domain containing 3B)
- CRCP (CGRP receptor component)
- RPS24 (ribosomal protein S24)

Weak evidence from HITS-CLIP, PMID 23313552 (9):
- TBXA2R (thromboxane A2 receptor)
- TMEM184C (transmembrane protein 184C)
- ADAM9 (ADAM metallopeptidase domain 9)
- GARRE1 (granule associated Rac and RHOG effector 1)
- CHST6 (carbohydrate sulfotransferase 6)
- PUM1 (pumilio RNA binding family member 1)
- MCTS1 (MCTS1 re-initiation and release factor)
- SLC35D2 (solute carrier family 35 member D2)
- P4HB (prolyl 4-hydroxylase subunit beta)

Weak evidence from HITS-CLIP, PMID 23706177 (2):
- TRMO (tRNA methyltransferase O)
- SF3A1 (splicing factor 3a subunit 1)

Weak evidence from HITS-CLIP, PMID 23824327 (19):
- ANKRD42 (ankyrin repeat domain 42)
- CD209 (CD209 molecule)
- CEP43 (centrosomal protein 43)
- CHAF1B (chromatin assembly factor 1 subunit B)
- CREG2 (cellular repressor of E1A stimulated genes 2)
- ELOVL6 (ELOVL fatty acid elongase 6)
- F11R (F11 receptor)
- HOXD4 (homeobox D4)
- KLHDC8A (kelch domain containing 8A)
- NDUFB5 (NADH:ubiquinone oxidoreductase subunit B5)
- SIGLEC9 (sialic acid binding Ig like lectin 9)
- SLC11A2 (solute carrier family 11 member 2)
- SMUG1 (single-strand-selective monofunctional uracil-DNA glycosylase 1)
- TACO1 (translational activator of cytochrome c oxidase I)
- TBC1D15 (TBC1 domain family member 15)
- TMEM170A (transmembrane protein 170A)
- UTP4 (UTP4 small subunit processome component)
- WDR73 (WD repeat domain 73)
- ZBTB3 (zinc finger and BTB domain containing 3)

Weak evidence from HITS-CLIP, PMID 24906430 (1):
TANGO2

Weak evidence from HITS-CLIP, PMID 27418678 (4):
EI24, OTULIN, SSBP2, ZNF730

Weak evidence from PAR-CLIP, HITS-CLIP, PMID 21572407 (1):
IRGQ

Weak evidence from PAR-CLIP, PMID 20371350 (4):
MAP2K1, FGF2, PTPN14, ARMC12

Weak evidence from PAR-CLIP, PMID 21572407 (29):
- SNX5 (sorting nexin 5)
- PRKAA1 (protein kinase AMP-activated catalytic subunit alpha 1)
- RAB10 (RAB10, member RAS oncogene family)
- CEP104 (centrosomal protein 104)
- CRTC1 (CREB regulated transcription coactivator 1)
- FABP2 (fatty acid binding protein 2)
- DHCR7 (7-dehydrocholesterol reductase)
- WDR12 (WD repeat domain 12)
- VANGL2 (VANGL planar cell polarity protein 2)
- OSCAR (osteoclast associated Ig-like receptor)
- ZNF43 (zinc finger protein 43)
- PLPP3 (phospholipid phosphatase 3)
- APOC3 (apolipoprotein C3)
- ORC1 (origin recognition complex subunit 1)
- C18orf32 (chromosome 18 open reading frame 32)
- SRP54 (signal recognition particle 54)
- ALOX15 (arachidonate 15-lipoxygenase)
- SLC25A43 (solute carrier family 25 member 43)
- XIAP (X-linked inhibitor of apoptosis)
- RPL32 (ribosomal protein L32)
- FKBP1A (FKBP prolyl isomerase 1A)
- SYNJ2BP (synaptojanin 2 binding protein)
- ARHGAP18 (Rho GTPase activating protein 18)
- ELK4 (ETS transcription factor ELK4)
- ERCC1 (ERCC excision repair 1, endonuclease non-catalytic subunit)
- MAF (MAF bZIP transcription factor)
- SACK1F (scaffolding CK1 anchoring protein F)
- AP5Z1 (adaptor related protein complex 5 subunit zeta 1)
- GTF2B (general transcription factor IIB)

Weak evidence from PAR-CLIP, PMID 22012620 (7):
- ZBED2 (zinc finger BED-type containing 2)
- AKAP12 (A-kinase anchoring protein 12)
- SNX3 (sorting nexin 3)
- WDR13 (WD repeat domain 13)
- N4BP1 (NEDD4 binding protein 1)
- RAN (RAN, member RAS oncogene family)
- HOXA13 (homeobox A13)

Weak evidence from PAR-CLIP, PMID 22100165 (8):
RD3, ERN1, ASCC1, ZDHHC3, ADAM22, NFATC2, ST18, GPR35

Weak evidence from PAR-CLIP, PMID 23446348 (6):
- ASGR2 (asialoglycoprotein receptor 2)
- LAMP2 (lysosome associated membrane protein 2)
- MSL1 (MSL complex subunit 1)
- POM121C (POM121 transmembrane nucleoporin C)
- RCAN3 (regulator of calcineurin 3)
- SLU7 (spliceosome associated SLU7)

Weak evidence from PAR-CLIP, PMID 23592263 (13):
- BAZ2A (bromodomain adjacent to zinc finger domain 2A)
- BZW1 (basic leucine zipper and W2 domains 1)
- GPR75 (G protein-coupled receptor 75)
- LIFR (LIF receptor subunit alpha)
- LIMA1 (LIM domain and actin binding 1)
- NUAK2 (NUAK family kinase 2)
- PISD (phosphatidylserine decarboxylase)
- PRKAR2A (protein kinase cAMP-dependent type II regulatory subunit alpha)
- RIMOC1 (RAB7A interacting MON1-CCZ1 complex subunit 1)
- SPRED1 (sprouty related EVH1 domain containing 1)
- TBC1D13 (TBC1 domain family member 13)
- ZNF281 (zinc finger protein 281)
- ZNF460 (zinc finger protein 460)

Weak evidence from PAR-CLIP, PMID 23708386 (2):
ATG7 ST3GAL1

Weak evidence from PAR-CLIP, PMID 24398324 (6):
- ZMAT3 (zinc finger matrin-type 3)
- RPS6KB1 (ribosomal protein S6 kinase B1)
- USP14 (ubiquitin specific peptidase 14)
- TRIM37 (tripartite motif containing 37)
- SACK1C (scaffolding CK1 anchoring protein C)
- GGA3 (golgi associated, gamma adaptin ear containing, ARF binding protein 3)

Weak evidence from PAR-CLIP, PMID 26701625 (10):
- CBX6 (chromobox 6)
- CGN (cingulin)
- LASP1 (LIM and SH3 protein 1)
- IQCE (IQ motif containing E)
- CHD3 (chromodomain helicase DNA binding protein 3)
- PLEKHB2 (pleckstrin homology domain containing B2)
- PIP4K2C (phosphatidylinositol-5-phosphate 4-kinase type 2 gamma)
- PSMG4 (proteasome assembly chaperone 4)
- PEX26 (peroxisomal biogenesis factor 26)
- NCAPH (non-SMC condensin I complex subunit H)

Weak evidence from PAR-CLIP, PMID 27292025 (18):
- MYDGF (myeloid derived growth factor)
- OCIAD2 (OCIA domain containing 2)
- PXMP4 (peroxisomal membrane protein 4)
- TPP1 (tripeptidyl peptidase 1)
- CARM1 (coactivator associated arginine methyltransferase 1)
- DDX52 (DExD-box helicase 52)
- C6orf141 (chromosome 6 open reading frame 141)
- PDF (peptide deformylase, mitochondrial)
- TMEM65 (transmembrane protein 65)
- WASF2 (WASP family member 2)
- PPFIBP1 (PPFIB scaffold protein 1)
- RHPN2 (rhophilin Rho GTPase binding protein 2)
- NDUFAF3 (NADH:ubiquinone oxidoreductase complex assembly factor 3)
- FUS (FUS DNA/RNA binding protein)
- KIF5B (kinesin family member 5B)
- STEAP2 (STEAP2 metalloreductase)
- IRAK1BP1 (interleukin 1 receptor associated kinase 1 binding protein 1)
- B3GALNT2 (beta-1,3-N-acetylgalactosaminyltransferase 2)

microRNA: hsa-miR-451b
